OptFlux repository model iFF708: Cytosolic fatty acid synthesis
Organism: an organism that the file does not name
14 reactions.

- (R)-3-hydroxypalmitoyl-[acp] <=> hexadecenoyl-[acp] in the cytosol. 3-hydroxyacyl-[acyl-carrier-protein] dehydrase, no gene assigned.
- ATP + acetyl-CoA + CO2 <=> malonyl-CoA + ADP + phosphate in the cytosol. Acetyl-CoA carboxylase, no gene assigned.
- malonyl-CoA + acyl-carrier protein <=> CoA + malonyl-[acp] in the cytosol. [Acyl-carrier-protein] malonyltransferase, no gene assigned.
- 16 NADPH + 8 malonyl-[acp] + acyl-[acp] => 8 acyl-carrier protein + stearoyl-[acp] + 8 CO2 + 16 NADP(+) in the cytosol. Grouped fatty acid synthesis, cytosolic, no gene assigned.
- acyl-carrier protein + acetyl-CoA <=> CoA + acyl-[acp] in the cytosol. [Acyl-carrier-protein] acetyltransferase, no gene assigned.
- acyl-[acp] + NAD(+) <=> NADH + trans-2,3-Dehydroacyl-[acp] in the cytosol. Enoyl-[acyl-carrier-protein] reductase [NADH], no gene assigned.
- 15 NADPH + 8 malonyl-[acp] + acyl-[acp] => 8 acyl-carrier protein + oleoyl-[acp] + 8 CO2 + 15 NADP(+) in the cytosol. Grouped fatty acid synthesis, cytosolic, no gene assigned.
- 14 NADPH + 7 malonyl-[acp] + acyl-[acp] => 7 acyl-carrier protein + hexadecanoyl-[acp] + 7 CO2 + 14 NADP(+) in the cytosol. Grouped fatty acid synthesis, cytosolic, no gene assigned.
- 13 NADPH + 7 malonyl-[acp] + acyl-[acp] => palmitoyl-[acp] + 7 acyl-carrier protein + 7 CO2 + 13 NADP(+) in the cytosol. Grouped fatty acid synthesis, cytosolic, no gene assigned.
- 12 NADPH + 6 malonyl-[acp] + acyl-[acp] => myristoyl-[acp] + 6 acyl-carrier protein + 6 CO2 + 12 NADP(+) in the cytosol. Grouped fatty acid synthesis, cytosolic, no gene assigned.
- 11 NADPH + 6 malonyl-[acp] + acyl-[acp] => tetradecenoyl-[acp] + 6 acyl-carrier protein + 6 CO2 + 11 NADP(+) in the cytosol. Grouped fatty acid synthesis, cytosolic, no gene assigned.
- 8 NADPH + 4 malonyl-[acp] + acyl-[acp] => 4 acyl-carrier protein + 4 CO2 + 8 NADP(+) + decanoyl-[acp] in the cytosol. Grouped fatty acid synthesis, cytosolic, no gene assigned.
- 10 NADPH + 5 malonyl-[acp] + acyl-[acp] => 5 acyl-carrier protein + dodecanoyl-[acp] + 5 CO2 + 10 NADP(+) in the cytosol. Grouped fatty acid synthesis, cytosolic, no gene assigned.
- 14 NADPH + 8 malonyl-[acp] + acyl-[acp] => 8 acyl-carrier protein + alpha-linolenoyl-[acp] + 8 CO2 + 14 NADP(+) in the cytosol. Grouped fatty acid synthesis, cytosolic, no gene assigned.